Reaction catalysed:
- baicalin + H2O = baicalein + D-glucuronate + H(+)
Rhea reactions: baicalin + H2O = baicalein + D-glucuronate + H(+) (RHEA:28130); wogonin 7-O-beta-D-glucuronate + H2O = wogonin + D-glucuronate + H(+) (RHEA:28326); oroxylin A 7-O-beta-D-glucuronate + H2O = oroxylin A + D-glucuronate + H(+) (RHEA:30475)

Swiss-Prot proteins (1 in 1 organisms):
- Scutellaria baicalensis (Baical skullcap): SGUS (Q9LRC8)

This is EC 3.2.1.167, baicalin-beta-D-glucuronidase.
Other names: baicalinase
Class: Hydrolases (EC 3.-.-.-) > Glycosylases (EC 3.2.-.-) > Glycosidases, i.e. enzymes hydrolyzing O- and S-glycosyl compounds (EC 3.2.1.-)
Comments:
- The enzyme also hydrolyzes wogonin 7-O-beta-D-glucuronide and oroxylin 7-O-beta-D-glucuronide with lower efficiency.
- Neglegible activity with p-nitrophenyl-beta-D-glucuronide.
